Pathway: AMP biosynthesis via de novo pathway
Organism: Polaromonas sp. (strain JS666 / ATCC BAA-500)

Class: Purine metabolism

Sub-pathway: AMP from IMP
Step 1 of 2: Adenylosuccinate synthetase, gene purA (Bpro_2597), UniProt Q12AC9, EC 6.3.4.4
  IMP + L-aspartate + GTP = N(6)-(1,2-dicarboxyethyl)-AMP + GDP + phosphate + 2 H(+) [RHEA:15753]
  Cofactors: Mg(2+)
  Location: Cytoplasm
  Function: Plays an important role in the de novo pathway of purine nucleotide biosynthesis. Catalyzes the first committed step in the biosynthesis of AMP from IMP.
  Evidence for the pathway: by sequence model
